Hypothetical model of gliotic responses in the experimental and contralateral retinas after optic nerve damage
Contralateral Astrocyte Response to Acute Optic Nerve Damage Is Mitigated by PANX1 Channel Activity. Jasmine A. Wurl, et al. Int J Mol Sci. 2023 Nov;24(21). PMC10647301, F7

A hypothetical model of gliotic responses in the experimental and contralateral retinas after optic nerve damage. This model assumes the interplay of 4 retinal cell types that interact to both induce reactivity and suppress it. In the experimental retina (the retina directly affected by optic nerve damage), reactive gliosis is principally initiated by damage to the retinal ganglion cells (RGCs). This leads to the astrocyte response which is mediated through reactive microglia. Reactive astrocytes then present an unknown toxic signaling environment that mediates further RGC damage and loss leading to a continuous loop of pathology. The cycle is finally broken by an unknown purinergic signaling pathway that involves the release of ATP from PANX1 channels. Indirect evidence suggests this process is mediated by Müller cells and it is unknown if the signaling is autocrine or paracrine, or both (designated by the question marks). In the contralateral retina, astrocyte reactivity is mediated not by initial RGC pathology but by signaling from an astrocyte network (yellow cells) that extends from the site of injury through to the contralateral optic nerve and is facilitated by gap junctions between these cells. We predict that the purinergic signaling pathway that suppresses astrocyte reactivity in the experimental retina is activated early in the contralateral retina to help minimize activation of the pathology loop between RGCs, microglia, and astrocytes.

Text mining of the figure suggests these Homo sapiens genes: TNF, C1QA, IL1A, IL1B, ATP8A2, PANX1, RASA1, RGS6
